Operon: lrhA
Organism: Escherichia coli K-12 MG1655
Source: RegulonDB 14.5
Location: 2405703-2406641, reverse strand
Promoter sequences: the transcription start is the capital letter

Genes in order:
1. lrhA (b2289): DNA-binding transcriptional dual regulator LrhA

Transcription units:
- lrhA, from promoter lrhAp, start -15 from lrhA, sequence ttacaaatggaattgcttgtttgtgtgtgcacagcattaaccagctcagtatgagccgccAgtaagtgataatatatgata; activated by LrhA; repressed by UhpU, RprA, ArcZ. Unrated evidence, PMID 7565112.
